choline biosynthesis III

Organisms with evidence: Glycine max, Arabidopsis thaliana, Pisum sativum, Ricinus communis
Source: PlantCyc 17.0

Reactions in order:
1. H+ + phosphocholine + CTP => CDP-choline + pyrophosphate (EC 2.7.7.15; 2.7.7.15-RXN)
   enzyme: cholinephosphate cytidylyltransferase [Ricinus communis], gene not recorded
   enzyme: cholinephosphate cytidylyltransferase [Pisum sativum], encoded by PCT2; activated by (indol-3-yl)acetate
   enzyme: choline-phosphate cytidylyltransferase [Arabidopsis thaliana], encoded by AT2G32260, AT4G15130; evidence: PMID 19667100. Note: In cold-hardy plants, low temperature induces the expansion of cellular membranes which requires phospholipid biosynthesis including phosphatidylcholine (PC). CTP:phosphorylcholine cytidylyltransferase (CCT) is a key enzyme in PC biosynthesis. It was shown in Arabidopsis that CCT activity increased at low temperatures. The Arabidopsis genome has two CCT genes, CCT1 (At2G32260) and CCT2 (At4G15130). Either of the CCT genes was sufficient for the increased PC biosynthesis at low temperature, however by isogene-specific mechanisms: CCT2 gene expression was enhanced; whereas the membrane bound CCT1 protein activity was post-translationally regulated.
2. a 1,2-diacyl-sn-glycerol + CDP-choline <=> a phosphatidylcholine + CMP + H+ (EC 2.7.8.2; RXN-5781)
   enzyme: CDP-choline:1,2-diacylglycerol cholinephosphotransferase [Carthamus tinctorius], gene not recorded
   enzyme: CDP-Ethanolamine:DAG Ethanolamine phosphotransferase [Chlamydomonas reinhardtii], encoded by EPT1 (CHLREDRAFT_79396); evidence: PMID 15369819. Note: Ethanolamine phosphotransferase, ortholog to arabidopsis genes : AT1G135601, AT1G135602 (AMINOALCOHOLPHOSPHOTRANSFERASE) CDP-Etn:DAG Ethanolamine phosphotransferase in Kennedy pathway for PtdEtn biosynthesis MapMan: 11.3 lipid metabolism.Phospholipid synthesis
   enzyme: CDP-choline:1,2-diacylglycerol cholinephosphotransferase [Glycine max], encoded by AAPT1; inhibited by CDP-ethanolamine (competitive), CDP-choline (competitive)
   enzyme: CDP-choline:1,2-diacylglycerol cholinephosphotransferase [Arabidopsis thaliana], encoded by ATAAPT2 (AT3G25585), AT1G13560
3. a phosphatidylcholine + H2O => a phosphatidate + choline + H+ (EC 3.1.4.4; PHOSCHOL-RXN)
   enzyme: phospholipase D [Arabidopsis thaliana], encoded by AT4G35790; located in membrane; evidence: PMID 11706190. Note: The highest activity of PLD delta was detected in the plasma membrane of old leaf, stem, flower and root. As a unique isoform of PLD, PLD delta is the only oleate dependent isoform.
   enzyme: phospholipase D [Arabidopsis thaliana], gene not recorded (protein AT3G15730-CPLX); located in membrane; evidence: PMID 10198096, 11891260. Note: Five isoforms of phospholipase D, alpha, beta, gamma, delta, and zeta, have been reported and their catalytic activities have been demonstrated in E.coli. These isoforms are classified based upon their requirements of Ca2+ for activity, dependence on phosphotidyl-4,5-bisphosphate (PIP2), and dependence on other phospholipids for activity. PLDα requires milimolar Ca2+, is PIP2-independent, and does not require binding of other phospholipids for activity. Its highest activity was detected in the plasma membrane.
   enzyme: phospholipase D [Arabidopsis thaliana], encoded by PLD epsilon (AT1G55180); located in plasma membrane (sensu Viridiplantae)
   enzyme: phospholipase D [Arabidopsis thaliana], gene not recorded (protein AT4G11850-CPLX); evidence: PMID 10198096. Note: The enzyme activity of PLD gamma was detected in the plasma membrane, intracellular membrane, clathrin-coated vesicles, mitochondria, and nuclei. Its highest activity was found in old, senescing leaves.
   enzyme: phospholipase D [Arabidopsis thaliana], gene not recorded (protein AT2G42010-CPLX); evidence: PMID 10198096. Note: PLD β also hydrolyzes phosphatidylethanoamine, phosphatidylglycerol, phosphatidylserine, and N-acylphosphatidylethanoamine. Activity requires the binding of PIP2 and phosphatidylethanoamine, and requires micromolar Ca2+ concentration [PMID 10198096, 11891260].
   enzyme: phospholipase D [Arabidopsis thaliana], gene not recorded (protein AT3G16785-CPLX); evidence: PMID 11891260. Note: PLD zeta is the only Ca2+ independent PLD isoform. It however requires PIP2 for activity.
   enzyme: phospholipase D [Ricinus communis], encoded by L33686

Genes (10): PCT2, AT2G32260, AT4G15130, EPT1, AAPT1, ATAAPT2, AT1G13560, AT4G35790, PLD epsilon, L33686

Identifier: PWY-3561
Pathway class: Choline Biosynthesis
Part of: superpathway of choline biosynthesis
Linked pathways: phosphocholine -> choline biosynthesis I
Expected taxonomic range: Magnoliopsida
References: PMID 16666840, 7994181, 12215503, 11481443, 11461929, 14634155, 10799484, 12232019, 10806254, 8051126

Summary:
General information: Choline is a fundamental metabolite in plants because of its contribution to the synthesis of the membrane phospholipid phosphatidylcholine, which accounts for 40 to 60% of lipids in non-plastid plant membranes [PMID 12215503]. Choline is also a precursor for the formation of glycine betaine (glycine betaine biosynthesis III (plants)) in certain plants such as spinach, where this osmoprotectant is accumulated and confers also tolerance to salinity, drought, and other environmental stresses. In addition choline has been recognized as an essential nutrient for humans [PMID 11481443]. The choline biosynthetic pathway enables plants to decouple choline synthesis from lipid metabolism (Kennedy pathway - diacylglycerol and triacylglycerol biosynthesis) and provides them with the metabolic flexibility to adapt to environmental conditions where large and variable amounts of choline are beneficial for survival [PMID 11461929]. Pathway information: The first step in choline biosynthesis is the direct decarboxylation of serine to ethanolamine [PMID 11461929], which is catalyzed by a serine decarboxylase unique to plants [PMID 14634155]. Ethanolamine is widely recognized as the entrance compound to choline biosynthesis. The pathway variant displayed (nucleotide pathway) represents the biosynthetic route as found in diverse plant families. The synthesis of choline from ethanolamine may take place at three parallel pathways, where three consecutive N-methylation steps are carried out either on free-bases, phospho-bases [PMID 10799484], phosphatidyl-bases [PMID 11481443] or a mixture of the latter. The synthesis of intermediates on both the phospho-base and phosphatidyl-base level includes the nucleotide pathway via CDP-phosphoaminoalcohol and the methylation pathway. However, it has been pointed out that the synthesis of phosphatidylethanolamine and phosphatidylcholine is characterized by a high degree of interaction and furcation on the various levels of arising intermediates. Consequently, it has been assumed that the reactions embedded in the nucleotide and methylation pathways may be two characteristics of one overall phosphoaminoalcohol pathway for the formation of phosphatidylcholine in plants. The release of choline from the different pathway levels is also species-specific. Phosphocholine can either be directly dephosphorylated to release choline as observed in spinach [PMID 12232019] or incorporated into phosphatidylcholine with the subsequent release of choline, as in tobacco [PMID 10806254]. The latter reaction has been shown to be specifically catalyzed by phospholipase D (phospholipases) in castor bean [PMID 8051126]. Although a well-defined physiological role of phospholipase D (PLD) still await further research, progress has been made to assign some members of the heterogeneous family of PLD's to distinct cellular functions. The remaining enzymes involved in this pathway, phosphoaminoalcohol cytidylyltransferase and CDP-aminoalcohol phosphotransferase, cover a broader spectrum of substrates. This may be beneficial to process the heterogeneous mixture of possible substrates but it also indicates that the pathway flux is probably controlled more upstream.
